Organism: Homo sapiens
Source: miRTarBase
Content: experimentally tested microRNA to target interactions; genes are those of the organism named

Repressed targets with strong evidence (3):
- ZEB1 (zinc finger E-box binding homeobox 1): Luciferase reporter assay, Western blotting, Immunoprecipitaion (IP), Immunohistochemistry (IHC), Immunofluorescence, qRT-PCR; PMID 31843451
- FOXC1 (forkhead box C1): Luciferase reporter assay, qRT-PCR, Western blot (site GAAUAUUCACCACACCAGCGAAC); Luciferase reporter assay, qRT-PCR, Western blot, rna-seq (site GAAUAUUCACCACACCAGCGAAC); PMID 25130698, 34034740
- CDKN1A (cyclin dependent kinase inhibitor 1A): qRT-PCR, Luciferase reporter assay, Western blot; PMID 20190813

Weak evidence from HITS-CLIP, PMID 19536157 (1):
- METTL21A (methyltransferase 21A, HSPA lysine)

Weak evidence from HITS-CLIP, PMID 23824327 (1):
- BET1L (Bet1 golgi vesicular membrane trafficking protein like)

Weak evidence from HITS-CLIP, PMID 28735896 (1):
SAMTOR

Weak evidence from PAR-CLIP, PMID 20371350 (1):
- ZNF268 (zinc finger protein 268)

Weak evidence from PAR-CLIP, PMID 23592263 (1):
CREBRF

Weak evidence from PAR-CLIP, PMID 26701625 (1):
- MARK2 (microtubule affinity regulating kinase 2)

Weak evidence from PAR-CLIP, PMID 27292025 (1):
YPEL4

microRNA: hsa-miR-639
